# LYRM7
Organism: Homo sapiens
Identifier: Q5U5X0
Protein name: Complex III assembly factor LYRM7

Regulation collected from pathway and interaction resources:
1. MYC (Myc proto-oncogene protein) activates LYRM7 [SPIKE; PMID 17093053]
2. FOXP3 (Forkhead box protein P3) regulates transcription of LYRM7 [HTRIdb; PMID 20554955]
3. Binding partners, no direction known: HSCB [HINT, IntAct; PMID 24606901, 28380382]; UQCRFS1 [BioGRID, HINT, IntAct; PMID 23168492, 27499296, 28380382, 33961781]

Intercellular roles and location: intracellular